MNXR171319: reaction in the MetaNetX namespace

Reaction: reduced [NADPH--hemoprotein reductase] (MNXM1090405) + O2 (MNXM735438) + (20S)-20-O-(beta-D-glucosyl)-3-hydroxydammarene (MNXM746737) = oxidized [NADPH--hemoprotein reductase] (MNXM1090406) + (20S)-ginsenoside C-K (MNXM1368176) + H2O (WATER)
Not balanced or not checked.

The same reaction in each source database:
- Rhea 59496: (20S)-20-O-(beta-D-glucosyl)-3-hydroxydammarene + reduced [NADPH--hemoprotein reductase] + O2 = (20S)-ginsenoside C-K + oxidized [NADPH--hemoprotein reductase] + H2O + H(+)
